Relations between molecules in a Homo sapiens pathway from PathBank.
Pathway Commons derived these pairs by rule from the database's reactions. Any PMIDs belong to those reactions, and may not test the pair.

- Each of ATP1A1, ATP1A2, ATP1A3, ATP1A4, ATP1B1, ATP1B2, ATP1B3 catalyses a step that precedes the step catalysed by SCN5A, SCNN1A, SCNN1B, SCNN1D, SCNN1G [PMID 1309946, 1325650, 2430951, 2477373, 2559024, 2838329 and 51 more]; SLC12A1 [PMID 2430951, 2477373, 2559024, 2838329, 7629105, 8640224 and 17 more]; SLC12A3 [PMID 2430951, 2477373, 2559024, 2838329, 8528245, 8670281 and 16 more]; SLC12A6 [PMID 2430951, 2477373, 2559024, 2838329, 8663127, 8798450 and 20 more]; SLC1A1 [PMID 2430951, 2477373, 2559024, 2838329, 7521911, 7791878 and 22 more]; SLC38A4 [PMID 1348489, 1376926, 7534987, 8833915, 8954799, 9159180 and 12 more]; SLC3A2 [PMID 1348489, 1376926, 2430951, 2477373, 2559024, 2838329 and 31 more]; SLC6A20 [PMID 2430951, 2477373, 2559024, 2838329, 8798450, 8833915 and 16 more]; SLC7A6 [PMID 2430951, 2477373, 2559024, 2838329, 8798450, 8833915 and 16 more]; SLC7A7 [PMID 2430951, 2477373, 2559024, 2838329, 8798450, 8833915 and 19 more]; SNTA1, SNTB1, SNTB2.
- CLCNKA catalyses a step that precedes the step catalysed by SLC12A1 [PMID 1315307, 1321750, 1379744, 1664410, 1849271, 2155780 and 51 more]; SLC12A3 [PMID 1315307, 1321750, 1379744, 1664410, 1849271, 2155780 and 51 more]; SLC6A20.
- CLIC2 catalyses a step that precedes the step catalysed by SLC12A1, SLC12A3, SLC6A20.
- FXYD2 catalyses a step that precedes the step catalysed by SCN5A, SCNN1A, SCNN1B, SCNN1D, SCNN1G [PMID 1309946, 1325650, 2430951, 2477373, 2559024, 2838329 and 51 more]; SLC12A1 [PMID 2430951, 2477373, 2559024, 2838329, 7629105, 8640224 and 11 more]; SLC12A3 [PMID 2430951, 2477373, 2559024, 2838329, 8528245, 8798450 and 11 more]; SLC12A6 [PMID 2430951, 2477373, 2559024, 2838329, 8663127, 8798450 and 13 more]; SLC1A1 [PMID 2430951, 2477373, 2559024, 2838329, 7521911, 7791878 and 18 more]; SLC38A4, SNTA1, SNTB1, SNTB2; SLC3A2, SLC7A7 [PMID 2430951, 2477373, 2559024, 2838329, 8798450, 8918259 and 13 more]; SLC6A20 [PMID 2430951, 2477373, 2559024, 2838329, 8798450, 8918259 and 9 more]; SLC7A6 [PMID 2430951, 2477373, 2559024, 2838329, 8798450, 8918259 and 9 more].
- HCN4 catalyses a step that precedes the step catalysed by SCN5A, SCNN1A, SCNN1B, SCNN1D, SCNN1G, SLC12A3, SLC12A6, SLC1A1, SLC38A4, SLC3A2, SLC6A20, SLC7A6, SLC7A7, SNTA1, SNTB1, SNTB2; SLC12A1 [PMID 7629105, 8640224, 9023774, 9230439, 9355073, 9452476 and 55 more].
- Each of SCN5A, SCNN1A, SCNN1B, SCNN1D, SCNN1G catalyses a step that precedes the step catalysed by ATP1A1, ATP1A2, ATP1A3, ATP1A4, ATP1B1, ATP1B2, ATP1B3, FXYD2 [PMID 1309946, 1325650, 2430951, 2477373, 2559024, 2838329 and 51 more]; HCN4.
- SLC12A1 catalyses a step that precedes the step catalysed by ATP1A1, ATP1A2, ATP1A3, ATP1A4, ATP1B1, ATP1B2, ATP1B3 [PMID 2430951, 2477373, 2559024, 2838329, 7629105, 8640224 and 15 more]; CLCNKA [PMID 1315307, 1321750, 1379744, 1664410, 1849271, 2155780 and 49 more]; CLIC2; FXYD2 [PMID 2430951, 2477373, 2559024, 2838329, 7629105, 8640224 and 9 more]; HCN4 [PMID 7629105, 8640224, 9023774, 9230439, 9452476, 9831708 and 53 more]; SLC12A6 [PMID 7629105, 8640224, 8663127, 10187864, 10347194, 10600773 and 7 more].
- SLC12A3 catalyses a step that precedes the step catalysed by ATP1A1, ATP1A2, ATP1A3, ATP1A4, ATP1B1, ATP1B2, ATP1B3 [PMID 2430951, 2477373, 2559024, 2838329, 8528245, 8670281 and 14 more]; CLCNKA [PMID 1315307, 1321750, 1379744, 1664410, 1849271, 2155780 and 49 more]; CLIC2, HCN4; FXYD2 [PMID 2430951, 2477373, 2559024, 2838329, 8528245, 8798450 and 9 more]; SLC12A6 [PMID 8528245, 8663127, 8670281, 8812482, 10187864, 10347194 and 7 more].
- SLC12A6 catalyses a step that precedes the step catalysed by ATP1A1, ATP1A2, ATP1A3, ATP1A4, ATP1B1, ATP1B2, ATP1B3 [PMID 2430951, 2477373, 2559024, 2838329, 8663127, 8798450 and 19 more]; FXYD2 [PMID 2430951, 2477373, 2559024, 2838329, 8663127, 8798450 and 12 more]; HCN4; SLC12A1 [PMID 7629105, 8640224, 8663127, 9355073, 9585600, 10187864 and 8 more]; SLC12A3 [PMID 8528245, 8663127, 8670281, 8812482, 10187864, 10347194 and 8 more]; SLC6A20 [PMID 8663127, 10187864, 10347194, 10600773, 12657561, 12739168 and 6 more].
- SLC1A1 catalyses a step that precedes the step catalysed by ATP1A1, ATP1A2, ATP1A3, ATP1A4, ATP1B1, ATP1B2, ATP1B3 [PMID 2430951, 2477373, 2559024, 2838329, 7521911, 7791878 and 19 more]; FXYD2 [PMID 2430951, 2477373, 2559024, 2838329, 7521911, 7791878 and 15 more]; HCN4.
- SLC38A4 catalyses a step that precedes the step catalysed by ATP1A1, ATP1A2, ATP1A3, ATP1A4, ATP1B1, ATP1B2, ATP1B3 [PMID 1348489, 1376926, 7534987, 8833915, 8954799, 9159180 and 12 more]; FXYD2, HCN4.
- SLC3A2 catalyses a step that precedes the step catalysed by ATP1A1, ATP1A2, ATP1A3, ATP1A4, ATP1B1, ATP1B2, ATP1B3 [PMID 1348489, 1376926, 2430951, 2477373, 2559024, 2838329 and 27 more]; FXYD2 [PMID 2430951, 2477373, 2559024, 2838329, 8798450, 8918259 and 9 more]; HCN4.
- SLC6A20 catalyses a step that precedes the step catalysed by ATP1A1, ATP1A2, ATP1A3, ATP1A4, ATP1B1, ATP1B2, ATP1B3 [PMID 2430951, 2477373, 2559024, 2838329, 8798450, 8833915 and 15 more]; CLCNKA, CLIC2, HCN4; FXYD2 [PMID 2430951, 2477373, 2559024, 2838329, 8798450, 8918259 and 8 more]; SLC12A6 [PMID 8663127, 10187864, 10347194, 10600773, 12657561, 12739168 and 6 more].
- SLC7A6 catalyses a step that precedes the step catalysed by ATP1A1, ATP1A2, ATP1A3, ATP1A4, ATP1B1, ATP1B2, ATP1B3 [PMID 2430951, 2477373, 2559024, 2838329, 8798450, 8833915 and 16 more]; FXYD2 [PMID 2430951, 2477373, 2559024, 2838329, 8798450, 8918259 and 9 more]; HCN4.
- SLC7A7 catalyses a step that precedes the step catalysed by ATP1A1, ATP1A2, ATP1A3, ATP1A4, ATP1B1, ATP1B2, ATP1B3 [PMID 2430951, 2477373, 2559024, 2838329, 8798450, 8833915 and 15 more]; FXYD2 [PMID 2430951, 2477373, 2559024, 2838329, 8798450, 8918259 and 9 more]; HCN4.
- Each of SNTA1, SNTB1, SNTB2 catalyses a step that precedes the step catalysed by ATP1A1, ATP1A2, ATP1A3, ATP1A4, ATP1B1, ATP1B2, ATP1B3, FXYD2, HCN4.
- Each of ATP1A1, ATP1A2, ATP1A3, ATP1A4, ATP1B1, ATP1B2, ATP1B3 controls transport of the chemical sodium(1+) [PMID 2430951, 2477373, 2559024, 2838329, 8798450, 8918259 and 7 more]; potassium(1+) [PMID 2430951, 2477373, 2559024, 2838329, 8798450, 8833915 and 10 more].
- CLCNKA controls transport of the chemical chloride [PMID 1315307, 1321750, 1379744, 1664410, 1849271, 2155780 and 47 more].
- CLIC2 controls transport of the chemical chloride.
- FXYD2 controls transport of the chemical potassium(1+), sodium(1+) [PMID 2430951, 2477373, 2559024, 2838329, 8798450, 8918259 and 7 more].
- HCN4 controls transport of the chemical sodium(1+); potassium(1+) [PMID 9023774, 9230439, 9452476, 9831708, 10025409, 10219239 and 51 more].
- Each of SCN5A, SCNN1A, SCNN1B, SCNN1D, SCNN1G controls transport of the chemical sodium(1+) [PMID 1309946, 1325650, 7720699, 8626462, 8987816, 9037075 and 38 more].
- SLC12A1 controls transport of the chemical chloride, potassium(1+) [PMID 7629105, 8640224, 10617769, 12657561, 12739168]; sodium(1+) [PMID 7629105, 8640224].
- SLC12A3 controls transport of the chemical chloride [PMID 8528245, 8670281, 8812482, 12739168]; sodium(1+) [PMID 8528245, 8812482].
- SLC12A6 controls transport of the chemical chloride, potassium(1+) [PMID 8663127, 10187864, 10347194, 10600773, 12106695, 12368912 and 3 more].
- SLC14A2 controls transport of the chemical urea [PMID 2490366, 7989337, 8063771, 8559252, 8647271, 8806637 and 14 more].
- SLC1A1 controls transport of the chemical L-alpha-amino acid; sodium(1+) [PMID 7521911, 7791878, 7859077, 7914198, 9108121, 11242046 and 2 more].
- SLC22A2 controls transport of the chemical organic cation.
- SLC22A6 controls transport of the chemical organic anion.
- SLC38A4 controls transport of the chemical L-alpha-amino acid, sodium(1+).
- Each of SLC3A1, SLC7A9 controls transport of the chemical L-cysteine.
- SLC3A2 controls transport of the chemical L-alpha-amino acid, amino acid; sodium(1+) [PMID 9878049, 10903140].
- SLC4A1 controls transport of the chemical hydrogencarbonate [PMID 2594752, 3015590, 7506871, 7530501, 7683425, 7923606 and 11 more].
- SLC6A20 controls transport of the chemical chloride [PMID 15632147, 18195088, 18400692, 19184091, 19657969]; proline; sodium(1+) [PMID 15632147].
- Each of SLC7A5, SLC7A8 controls transport of the chemical amino acid.
- Each of SLC7A6, SLC7A7 controls transport of the chemical L-alpha-amino acid; sodium(1+) [PMID 9878049, 10903140].
- Each of SNTA1, SNTB1, SNTB2 controls transport of the chemical sodium(1+).
- Found in complexes with one another: ATP1A1, ATP1A2, ATP1A3, ATP1A4, ATP1B1, ATP1B2, ATP1B3, FXYD2 [PMID 14681455, 18075585, 19542013, 21228272, 25772291, 35803952 and 1 more].
- Found in complexes with one another: SLC3A2, SLC7A5 [PMID 9751058, 14681455, 30867591, 33758168].
- Found in complexes with one another: SLC3A2, SLC7A6 [PMID 10903140, 11311135, 14681455, 23940088, 36830670].
- Found in complexes with one another: SLC3A2, SLC7A7 [PMID 9878049, 11311135, 14681455, 23940088, 36830670].
- Found in complexes with one another: SLC3A2, SLC7A8 [PMID 11507094, 14681455, 33758168, 36310334].
- Found in complexes with one another: SCNN1A, SCNN1B, SCNN1D, SCNN1G [PMID 7499195, 12136275, 14681455, 15821171, 16423824, 21775436 and 1 more].
- Found in complexes with one another: SLC3A1, SLC7A9 [PMID 14681455, 32494597, 32817565].

Genes (36): ATP1A1, ATP1A2, ATP1A3, ATP1A4, ATP1B1, ATP1B2, ATP1B3, CLCNKA, CLIC2, FXYD2, HCN4, SCN5A, SCNN1A, SCNN1B, SCNN1D, SCNN1G, SLC12A1, SLC12A3, SLC12A6, SLC14A2, SLC1A1, SLC22A2, SLC22A6, SLC38A4, SLC3A1, SLC3A2, SLC4A1, SLC6A20, SLC7A5, SLC7A6, SLC7A7, SLC7A8, SLC7A9, SNTA1, SNTB1, SNTB2
Small molecules (11): L-alpha-amino acid; L-cysteine; amino acid; chloride; hydrogencarbonate; organic anion; organic cation; potassium(1+); proline; sodium(1+); urea

Pathway: Iminoglycinuria